Organism: Arabidopsis thaliana
Source: PlantGSEA

Genes (19):
- AT3G17130 (Plant invertase/pectin methylesterase inhibitor superfamily protein)
- LEA7 (Late embryogenesis abundant protein (LEA) family protein)
- AT1G13930 (oleosin-B3-like protein)
- RD28 (Aquaporin-like superfamily protein)
- PIP2B (plasma membrane intrinsic protein 2)
- AT5G14940 (Major facilitator superfamily protein)
- GAD3 (glutamate decarboxylase 3)
- ATSBT5.2 (Subtilisin-like serine endopeptidase family protein)
- NGA1 (AP2/B3-like transcriptional factor family protein)
- CES (basic helix-loop-helix (bHLH) DNA-binding superfamily protein)
- TIN1 (tunicamycin induced protein)
- NADP-ME1 (NADP-malic enzyme 1)
- MYB7 (myb domain protein 7)
- AT4G28140 (Integrase-type DNA-binding superfamily protein)
- GA20OX1 (2-oxoglutarate (2OG) and Fe(II)-dependent oxygenase superfamily protein)
- GAD (glutamate decarboxylase)
- AT1G74820 (RmlC-like cupins superfamily protein)
- SWEET1 (Nodulin MtN3 family protein)
- GAD4 (glutamate decarboxylase 4)

Set: KRAM_NECTARY_ILN/MLN_DN
Down -regulated genes displaying differential expression between mature median and mature lateral nectaries-ILN/MLN (Table S10 PubmedID:19604393)
Collection: Literature
